kazrin
KEGG ortholog K28344
Symbol: KAZN

## Pathways
* Cornified envelope formation (map04382)

## Genes in model organisms
* Homo sapiens (human): KAZN
* Mus musculus (house mouse): Kazn
* Drosophila melanogaster (fruit fly): Liprin-gamma
* Rattus norvegicus (rat): Kazn
* Danio rerio (zebrafish): kazna, kaznb

## References
* Groot KR et al. Kazrin, a novel periplakin-interacting protein associated with desmosomes and the keratinocyte plasma membrane. J Cell Biol 166:653-9 (2004) doi:10.1083/jcb.200312123
